Relations of Homo sapiens CMA1 in Comparative Toxicogenomics Database, through Pathway Commons
Gene-to-gene relations here were derived automatically, often by joining two papers through a shared chemical. They need not mean that one gene acts on the other.

CMA1 controls expression of ACTA2 [PMID 19969051]; AGT [PMID 19969051]; TGFB1 [PMID 19969051].
CMA1 is affected by CGP 52608 [PMID 28238834]; aflatoxin B1 [PMID 27153756]; benzo[a]pyrene [PMID 22228805, 22316170, 27901495]; butanal [PMID 26079696]; malathion [PMID 37047231]; paraquat [PMID 18198484, 19969051].
CMA1 is in a complex with RORA.